aubergine-tudor complex
Organism: Drosophila melanogaster
Complex Portal accession: CPX-3181
Also called: P granule
Assembly: Heterodimer

Required for gametogenesis. PIWI proteins associate specifically with PIWI-interacting RNAs (piRNAs), small RNAs expressed predominantly in germlines, and silence transposable DNA elements, thus maintaining the integrity of the genome and the development of gametes. The presence of Tudor in the complex appears to be required for the quality control of transposon-derived piRNAs. Symmetric dimethylated arginines (sDMA) result from methylation of Aub by dPRMT5 (csul, Q9U6Y9) and act as binding sites for Tud domains. This complex accumulates in the P granule (meiotic nuage) of primordial germ cells where it is found in the posterior pole plasm.

Properties: Tud-repeat-domains 7-11 of subunit Tud are sufficient for binding to the symmetrically dimethylated arginines (sDMAs) found within residues 11-17 of subunit Aub. The tud domains resemble cages made up of aromatic amino acids into which sDMAs of Aub enter from the front and lower side.

Gene Ontology: pole cell development (GO:0007277); P granule (GO:0043186); positive regulation of RNA interference (GO:1900370); P granule assembly (GO:1903863); oogenesis (GO:0048477); piRNA binding (GO:0034584); pole cell formation (GO:0007279)

Components:
1. aub (Protein aubergine, UniProt O76922), 1 copy
2. tud (Protein tudor, UniProt P25823), 1 copy

PDB structures: 3NTH, 3nti
Evidence: physical interaction evidence used in manual assertion (ECO:0000353); intact:EBI-7645293
References: PMID 19926723, PMID 20713507, PMID 19959991